BioModels BIOMD0000000041: Kongas2007 - Creatine Kinase in energy metabolic signaling in muscle

Organism: Oryctolagus
Publication: doi:10.1038/npre.2007.1317.1
Annotated as: GO:0006600, GO:0046034

Kongas2007 - Creatine Kinase in energy metabolic signaling in muscle
This model is described in the article:
Creatine kinase in energy metabolic signaling in muscle
Olav Kongas and Johannes H. G. M. van Beek
Available from Nature Precedings
Abstract:
There has been much debate on the mechanism of regulation of mitochondrial ATP synthesis to balance ATP consumption during changing cardiac workloads. A key role of creatine kinase (CK) isoenzymes in this regulation of oxidative phosphorylation and in intracellular energy transport had been proposed, but has in the mean time been disputed for many years. It was hypothesized that high-energy phosphorylgroups are obligatorily transferred via CK; this is termed the phosphocreatine shuttle. The other important role ascribed to the CK system is its ability to buffer ADP concentration in cytosol near sites of ATP hydrolysis.
Almost all of the experiments to determine the role of CK had been done in the steady state, but recently the dynamic response of oxidative phosphorylation to quick changes in cytosolic ATP hydrolysis has been assessed at various levels of inhibition of CK. Steady state models of CK function in energy transfer existed but were unable to explain the dynamic response with CK inhibited.
The aim of this study was to explain the mode of functioning of the CK system in heart, and in particular the role of different CK isoenzymes in the dynamic response to workload steps. For this purpose we used a mathematical model of cardiac muscle cell energy metabolism containing the kinetics of the key processes of energy production, consumption and transfer pathways. The model underscores that CK plays indeed a dual role in the cardiac cells. The buffering role of CK system is due to the activity of myofibrillar CK (MMCK) while the energy transfer role depends on the activity of mitochondrial CK (MiCK). We propose that this may lead to the differences in regulation mechanisms and energy transfer modes in species with relatively low MiCK activity such as rabbit in comparison with species with high MiCK activity such as rat.
The model needed modification to explain the new type of experimental data on the dynamic response of the mitochondria. We submit that building a Virtual Muscle Cell is not possible without continuous experimental tests to improve the model. In close interaction with experiments we are developing a model for muscle energy metabolism and transport mediated by the creatine kinase isoforms which now already can explain many different types of experiments.
The model has been designed according to the spirit of the paper. The list of rate in the appendix has been corrected as follow: d[ATP]/dt = (-Vhyd -Vmmck +Jatp) / Vcyt
d[ADP]/dt = ( Vhyd +Vmmck +Jadp) / Vcyt
d[PCr]/dt = ( Vmmck +Jpcr ) / Vcyt
d[Cr]/dt = (-Vmmck +Jpcr ) / Vcyt
d[Pi]/dt = ( Vhyd + Jpi ) / Vcyt
d[ATPi]/dt = (+Vsyn -Vmick -Jatp) / Vims
d[ADPi]/dt = (-Vsyn +Vmick -Jadp) / Vims
d[PCri]/dt = ( Vmick -Jpcr ) / Vims
d[Cri]/dt = (-Vmick -Jpcr ) / Vims
d[Pii]/dt = (-Vsyn -Jpi ) / Vims

Compartments: IMS (size 0.0625) GO:0005758; CYT (size 0.75) GO:0005829

Species
- ADPi [IMS]: initial 0; CHEBI:16761; KEGG C00008
- ATPi [IMS]: initial 0; CHEBI:15422; KEGG C00002
- Cri [IMS]: initial 0; CHEBI:16919; KEGG C00300
- PCri [IMS]: initial 0; CHEBI:17287; KEGG C02305
- PCr [CYT]: initial 0; CHEBI:17287; KEGG C02305
- ADP [CYT]: initial 0; CHEBI:16761; KEGG C00008
- ATP [CYT]: initial 9700; CHEBI:15422; KEGG C00002
- Cr [CYT]: initial 26000; CHEBI:16919; KEGG C00300
- Pii [IMS]: symbol Pi; initial 32000; CHEBI:18367; KEGG C00009
- Pi [CYT]: symbol P; initial 0; CHEBI:18367; KEGG C00009

Reactions
1. Vsyn: ADPi [IMS] + Pii [IMS] <=> ATPi [IMS]
   rate = IMS * V_1 * ADPi * Pi / (Ka_1 * Kb_1 * (1 + ADPi / Ka_1 + Pi / Kb_1 + ADPi * Pi / (Ka_1 * Kb_1)))
   with V_1 (Vsynmax) = 4600, Ka_1 (Kadp) = 800, Kb_1 (Kpi) = 20
   GO:0006119
2. Vmick: ATPi [IMS] + Cri [IMS] <=> ADPi [IMS] + PCri [IMS]
   rate = IMS * (Vf_2 * ATPi * Cri / (Kia_2 * Kb_2) - Vb_2 * ADPi * PCri / (Kic_2 * Kd_2)) / (1 + Cri / Kib_2 + PCri / Kid_2 + ATPi * (1 / Kia_2 + Cri / (Kia_2 * Kb_2)) + ADPi * (1 / Kic_2 + Cri / (Kic_2 * Kib_2) + PCri / (Kid_2 * Kic_2 * Kd_2 / Kid_2)))
   with Vf_2 = 2658, Kia_2 = 750, Kb_2 = 5200, Vb_2 = 11160, Kic_2 = 204.8, Kd_2 = 500, Kib_2 = 28800, Kid_2 = 1600
   EC 2.7.3.2, GO:0004111
3. Vmmck: ATP [CYT] + Cr [CYT] <=> PCr [CYT] + ADP [CYT]
   rate = CYT * (Vf_3 * ATP * Cr / (Kia_3 * Kb_3) - Vb_3 * ADP * PCr / (Kic_3 * Kd_3)) / (1 + Cr / Kib_3 + PCr / Kid_3 + ATP * (1 / Kia_3 + Cr / (Kia_3 * Kb_3)) + ADP * (1 / Kic_3 + Cr / (Kic_3 * Kib_3) + PCr / (Kid_3 * Kic_3 * Kd_3 / Kid_3)))
   with Vf_3 = 6966, Kia_3 = 900, Kb_3 = 15500, Vb_3 = 29250, Kic_3 = 222.4, Kd_3 = 1670, Kib_3 = 34900, Kid_3 = 4730
   EC 2.7.3.2, GO:0004111
4. Vhyd: ATP [CYT] => ADP [CYT] + Pi [CYT]
   rate = CYT * v_4 * ATP
   with v_4 (Vhyd) = 4600
   GO:0016887
5. Jpi: Pii [IMS] <=> Pi [CYT]
   rate = IMS * k2_5 * Pi - CYT * k2_5 * P
   with k2_5 (Rpi) = 18.4
   GO:0006817
6. Jcr: Cri [IMS] <=> Cr [CYT]
   rate = IMS * k1_6 * Cri - CYT * k1_6 * Cr
   with k1_6 (Rcr) = 14.6
   GO:0015881
7. Jadp: ADPi [IMS] <=> ADP [CYT]
   rate = IMS * k1_7 * ADPi - CYT * k1_7 * ADP
   with k1_7 (Radp) = 8.16
   GO:0015866
8. Jpcr: PCri [IMS] <=> PCr [CYT]
   rate = IMS * k1_8 * PCri - CYT * k1_8 * PCr
   with k1_8 (Jpcr) = 14.6
   GO:0015881
9. Jatp: ATPi [IMS] <=> ATP [CYT]
   rate = IMS * k1_9 * ATPi - CYT * k1_9 * ATP
   with k1_9 (Jatp) = 8.16
   GO:0015867